Type: protein
Organism: Homo sapiens

Targets:
1. [this protein] up-regulates the activity of GNA13 by binding. PMID 37742189
2. [this protein] up-regulates the activity of GNA15 by binding. PMID 37742189
3. [this protein] up-regulates the activity of GNAO1 by binding. PMID 37742189
4. [this protein] up-regulates the activity of GNAQ by binding. PMID 37742189
5. [this protein] up-regulates the activity of GNAS by binding. PMID 37742189

Regulator: ADCYAP1R1
Identifier: P41586
Protein name: Pituitary adenylate cyclase-activating polypeptide type I receptor